Reaction: H+ + NADPH + 11-Deoxycortisol <-> NADP+ + 17alpha,21-Dihydroxypregnenolone (SABIO-RK)